Organism: Homo sapiens

Regulation collected from pathway and interaction resources:
CDK1 (Cyclin-dependent kinase 1) inhibits [this gene product] [SIGNOR; PMID 21473853]
TP53 (Cellular tumor antigen p53) induces transcription of [this gene product] [ExTRI, HTRI, HTRIdb, DoRothEA confidence D; PMID 12082536, 18291097]
Binding partners, no direction known: APP [HINT, InnateDB; PMID 21244100, 21832049]

Intercellular roles and location: intracellular

Target: PSRC1
Identifier: Q6PGN9
Protein name: Proline/serine-rich coiled-coil protein 1